RORA (RAR-related orphan receptor A)
Signalling relations curated in SPIKE. Organism: Homo sapiens.

- Upstream: SUMO ligases activates (+) RORA by sumoylation [Hwang 2009, PMID 19041634]
- Downstream: RORA activates (+) BMAL1 by transcription regulation [Liu 2008, PMID 18454201]
- Interacts with: NCOA2 (IP) [PMID 16713569]; MYOD1 (IP) [PMID 16713569]; PSMC5 (IP) [PMID 16189514, 16713569]; LMO3 (IP) [PMID 16713569]; NME1 (IP) [PMID 16713569]; EP300 (IP) [PMID 16713569]; MED1 (IP) [PMID 16713569]; NME2 (IP) [PMID 16713569]; NR0B1 (IP) [PMID 16713569]